2-methoxy-6-(all-trans-decaprenyl)phenol (cpd25881) in ModelSEED biochemistry

formula C57H88O2, charge 0, mass 804.0; SMILES COc1cccc(C/C=C(\C)CC/C=C(\C)CC/C=C(\C)CC/C=C(\C)CC/C=C(\C)CC/C=C(\C)CC/C=C(\C)CC/C=C(\C)CC/C=C(\C)CCC=C(C)C)c1O; InChIKey FYLLWSGFAAQKHU-GBBROCKZSA-N

Synonyms: 2-[(2E,6E,10E,14E,18E,22E,26E,30E,34E)-3,7,11,15,19,23,27,31,35,39-decamethyltetraconta-2,6,10,14,18,22,26,30,34,38-decaen-1-yl]-6-methoxyphenol; 6-(all-trans-decaprenyl)-2-methoxy-phenol

MetaCyc CPD-9865; ChEBI 50774

Formed in:
- S-Adenosyl-L-methionine + 2-decaprenyl-6-hydroxyphenol <=> S-Adenosyl-homocysteine + H+ + 2-methoxy-6-(all-trans-decaprenyl)phenol (rxn22482, EC 2.1.1.222)
- H+ + 3-(3,7,11,15,19,23-decamethyltetracosa-2,6,10,14,18,22-hexaenyl) -4-hydroxy-5-methoxy-benzoic acid => CO2 + 2-methoxy-6-(all-trans-decaprenyl)phenol (rxn25481, EC 4.1.1.-)
Consumed in:
- NADPH + O2 + H+ + 2-methoxy-6-(all-trans-decaprenyl)phenol => H2O + NADP + 2-methoxy-6-all trans-decaprenyl-2-methoxy-1,4-benzoquinol (rxn25463, EC 1.14.13.-)